Larocque2014 - Clostridium metabolic network reconstruction (BioModels MODEL1407050000): Alanine, aspartate and glutamate metabolism
Organism: Clostridioides difficile 630
28 reactions.

- H2O + Acetamide ⇌ ammonia + acetate in the cytosol. Acetamide amidohydrolase (EC 3.5.1.4), no gene assigned.
- glutathione + H2O ⇌ cys-gly + L-glutamate in the cytosol. glutathione gamma-glutamylaminopeptidase (EC 2.3.2.2), no gene assigned.
- L-glutamate + oxaloacetate → 2-oxoglutarate + L-aspartate in the cytosol. aspartate:2-oxoglutarate aminotransferase (EC 2.6.1.1), no gene assigned.
- H+ + NADPH + 2-oxoglutarate + L-glutamine → 2 L-glutamate + NADP+ in the cytosol. glutamate synthase (NADPH) (EC 1.4.1.13), no gene assigned.
- L-glutamate → D-glutamate in the cytosol. glutamate racemase (EC 5.1.1.3), no gene assigned.
- ATP + D-glutamate + UDP-N-acetylmuramyl-L-Ala → phosphate + ADP + UDP-N-acetylmuramoyl-L-alanyl-D-glutamate in the cytosol. UDP-N-acetylmuramoyl-L-alanine-D-glutamate ligase (EC 6.3.2.9), no gene assigned.
- H2O + ATP + L-aspartate + L-glutamine ⇌ L-glutamate + diphosphate + AMP + L-asparagine in the cytosol. asparagine synthase (glutamine-hydrolysing) (EC 6.3.5.4), no gene assigned.
- H2O + L-asparagine → ammonia + L-aspartate in the cytosol. asparaginase (EC 3.5.1.1), no gene assigned.
- ATP + ammonia + L-aspartate → diphosphate + AMP + L-asparagine in the cytosol. aspartate-ammonia ligase (EC 6.3.1.1), no gene assigned.
- ATP + L-aspartate + L-citrulline → diphosphate + AMP + L-arginino-succinate in the cytosol. argininosuccinate synthase (EC 6.3.4.5), no gene assigned.
- L-arginino-succinate → fumarate + L-arginine in the cytosol. argininosuccinate lyase (EC 4.3.2.1), no gene assigned.
- L-aspartate → CO2 + L-alanine in the cytosol. aspartate 1-decarboxylase (EC 4.1.1.12), no gene assigned.
- ATP + L-alanine + UDP-N-acetylmuramate → phosphate + ADP + UDP-N-acetylmuramyl-L-Ala in the cytosol. UDP-N-acetylmuramate-L-alanine ligase (EC 6.3.2.8), no gene assigned.
- 2-oxoglutarate + L-alanine → pyruvate + L-glutamate in the cytosol. L-alanine:2-oxoglutarate aminotransferase (EC 2.6.1.2), no gene assigned.
- 2-oxoglutarate + beta-alanine ⇌ L-glutamate + malonate semialdehyde in the cytosol. 4-aminobutyrate transaminase (EC 2.6.1.19), no gene assigned.
- L-glutamate + ATP + ammonia → phosphate + ADP + L-glutamine in the cytosol. glutamate-ammonia ligase (EC 6.3.1.2), no gene assigned.
- D-fructose-6-phosphate + L-glutamine → L-glutamate + D-glucosamine-6-phosphate in the cytosol. glutamine-fructose-6-phosphate transaminase (isomerizing) (EC 2.6.1.16), no gene assigned.
- H2O + L-glutamate + NAD+ → NADH + H+ + ammonia + 2-oxoglutarate in the cytosol. L-glutamate:NAD+ oxidoreductase (deaminating) (EC 1.4.1.2), no gene assigned.
- NADH + H+ + 2-oxoglutarate + L-glutamine → 2 L-glutamate + NAD+ in the cytosol. L-glutamate:NAD+ oxidoreductase (transaminating) (EC 1.4.1.14), no gene assigned.
- 2-oxoglutarate + 4-Aminobutanoate → L-glutamate + succinate semialdehyde in the cytosol. 4-aminobutyrate:2-oxoglutarate aminotransferase (EC 2.6.1.19), no gene assigned.
- H2O + NAD+ + succinate semialdehyde → NADH + H+ + succinate in the cytosol. succinate semialdehyde:NAD+ oxidoreductase (EC 1.2.1.79), no gene assigned.
- H2O + NADP+ + succinate semialdehyde → H+ + NADPH + succinate in the cytosol. succinate semialdehyde:NADP+ oxidoreductase (EC 1.2.1.24), no gene assigned.
- pyruvate + 4-Aminobutanoate ⇌ succinate semialdehyde + L-alanine in the cytosol. 4-aminobutanoate:pyruvate aminotransferase (EC 2.6.1.96), no gene assigned.
- L-alanine ⇌ D-alanine in the cytosol. alanine racemase (EC 5.1.1.1), no gene assigned.
- ATP + 2 D-alanine → phosphate + ADP + D-alanyl-D-alanine in the cytosol. D-alanine-D-alanine ligase (EC 6.3.2.4), no gene assigned.
- pyruvate + L-serine ⇌ L-alanine + hydroxypyruvate in the cytosol. L-Serine:pyruvate aminotransferase (EC 2.6.1.51), no gene assigned.
- H2O + L-glutamine → L-glutamate + ammonia in the cytosol. L-glutamine aminohydrolase (EC 3.5.1.2), no gene assigned.
- malonate semialdehyde ⇌ CO2 + acetaldehyde in the cytosol. malonate semialdehide decarboxylase (EC 4.1.1.-), no gene assigned.